Schematic model of the signaling pathway activated by redox/metabolic imbalance and its possible positive impact on human lifespan
p53 Orchestrates the PGC-1α-Mediated Antioxidant Response Upon Mild Redox and Metabolic Imbalance. Katia Aquilano, et al. Antioxid Redox Signal. 2013 Feb 1;18(4):386-399. PMC3526895, FIG. 9

Schematic model of the signaling pathway activated by redox/metabolic imbalance and its possible positive impact on human lifespan. Question marks represent possible still-undiscovered molecular mechanisms/factors regulating the transcription and activity of NFE2L2. The numbers in the arrows indicate the sequence of events. GSH, glutathione; ERK1/2, extracellular-regulated kinase 1/2; GCLC, γ-glutamylcysteine ligase, catalytic subunit.

Candidate Homo sapiens genes, from OCR of the figure and alias matching: PPARGC1A, NFE2L2, GCLC, SOD2
